# The Uncharacterized Bacterial Protein-8 (UBP8) Family (TC 9.B.258)

Transporter Classification Database family. Class 9: Incompletely Characterized Transport Systems; subclass 9.B: Putative transport proteins.

The Uncharacterized Bacterial Protein-8 (UBP8) Family

These proteins usually are less than 200 aas in length and have 5 TMSs. They are found in Actinobacteria with high frequency but also in other bacteria. They have a similar topology (a 2 + 3 TMS arrangement) to the Vauolar Iron Transporter proteins of the VIT family (TC# 2.A.89), but sequence similarity has not been demonstrated.